# Roflurane (USAN/INN)
KEGG drug D05745

[Properties]
* Formula: C3H4BrF3O
* Exact mass: 191.9398
* Mol weight: 192.96

[Efficacy]
* Anesthetic (inhalation)

[Class]
* Neuropsychiatric agent
* DG02030  Anesthetics
* DG02027  General anesthetics
* DG02028  Inhalational anaesthetics
* DG01994  Halogenated hydrocarbons

[Classification]
* Drug groups > Neuropsychiatric agent > DG02030  Anesthetics > DG02027  General anesthetics > DG02028  Inhalational anaesthetics > DG01994  Halogenated hydrocarbons

[Cross-references]
* CAS: 679-90-3
* PubChem: 47207406
* LigandBox: D05745
* J-GLOBAL: J7.092K
